Organism: Homo sapiens

Complexes listed under this subunit:
1. [this subunit] x4 [PDB; PDB:6dvr, PDB:6d2l, PDB:6izq, PDB:5u4x, PDB:6s74, PDB:6s77, PDB:6arv, PDB:6s79]

Subunit: CARM1